Pathway: dafachronic acid biosynthesis
Organism: Xenopus laevis (African clawed frog)

Class: Steroid hormone biosynthesis

Member: Cholesterol 7-desaturase nvd, gene nvd, UniProt F7J184, EC 1.14.19.21
  cholesterol + NADPH + O2 + H(+) => 7-dehydrocholesterol + NADP(+) + 2 H2O [RHEA:45024] PMID:21632547
  cholesterol + NADH + O2 + H(+) => 7-dehydrocholesterol + NAD(+) + 2 H2O [RHEA:51644] PMID:21632547
  Cofactors: [2Fe-2S] cluster
  Location: Membrane; Multi-pass membrane protein
  Evidence for the pathway: curator inference (PMID:21632547)
